styrene oxide
Mus musculus, Comparative Toxicogenomics Database, MeSH C013690

Styrene oxide results in increased expression of protein:
- Chek1, Fosl1, Hells, Il1rl1, Mcm3, Orm1, Phex, Prl2c3 (PMID 20025956)

Styrene oxide results in decreased expression of protein:
- Rac1, Syp (PMID 17662326)
- Scgb1a1 (PMID 19428955)

Styrene oxide results in increased activity of protein:
- Casp3 (PMID 17662326)

Styrene oxide results in increased cleavage of protein:
- Parp1 (PMID 17662326)

Styrene oxide results in decreased expression of mRNA:
- Scgb1a1 (PMID 19428955)

Interactions in context:
- CYP2F2 protein results in increased chemical synthesis of styrene oxide (PMID 22386858)
- POR protein results in increased chemical synthesis of styrene oxide (PMID 22386858)
